Organism: Homo sapiens

Regulation collected from pathway and interaction resources:
- STAT6 (Signal transducer and activator of transcription 6) regulates transcription of [this gene product] [PAZAR; PMID 21828071]

Intercellular roles and location: intracellular

Target: EXO5
Identifier: Q9H790
Protein name: Exonuclease V